ITPKA: pathway-derived functional interactions
Reactome functional interaction network. Organism: Homo sapiens.

- ITPKA is functionally linked, without direction, to [same complex] CALM3.